# N2-Acetyl-L-lysine
KEGG compound C12989
Also called: N(alpha)-Acetyllysine

Properties:
Formula: C8H16N2O3
Exact mass: 188.1161
Mol weight: 188.22

Cross-references:
CAS: 1946-82-3
PubChem: 583378
ChEBI: 35704
J-GLOBAL: J142.027E
